Organism: Mus musculus

Receptors in cell-cell communication lists:
1. Gria1 (Glutamate receptor 1): listed by CellChatDB v2; Glutamate signalling; non-protein signaling; PMID 24155668, 14612154
2. Gria2 (Glutamate receptor 2): listed by CellChatDB v2; Glutamate signalling; non-protein signaling; PMID 24155668, 14612154
3. Gria3 (Glutamate receptor 3): listed by CellChatDB v2; Glutamate signalling; non-protein signaling; PMID 24155668, 14612154
4. Gria4 (Glutamate receptor 4): listed by CellChatDB v2; Glutamate signalling; non-protein signaling; PMID 24155668, 14612154
5. Grik1 (Glutamate receptor ionotropic, kainate 1): listed by CellChatDB v2; Glutamate signalling; non-protein signaling; PMID 24155668, 14612154
6. Grik1+Grik4: listed by CellChatDB v2; Glutamate signalling; non-protein signaling; PMID 24155668, 31776169, 32594024
7. Grik1+Grik5: listed by CellChatDB v2; Glutamate signalling; non-protein signaling; PMID 24155668, 31776169, 32594024
8. Grik2 (Glutamate receptor ionotropic, kainate 2): listed by CellChatDB v2; Glutamate signalling; non-protein signaling; PMID 24155668, 14612154
9. Grik2+Grik4: listed by CellChatDB v2; Glutamate signalling; non-protein signaling; PMID 24155668, 31776169, 32594024
10. Grik2+Grik5: listed by CellChatDB v2; Glutamate signalling; non-protein signaling; PMID 24155668, 31776169, 32594024
11. Grik3 (Glutamate receptor ionotropic, kainate 3): listed by CellChatDB v2; Glutamate signalling; non-protein signaling; PMID 24155668, 14612154
12. Grik3+Grik4: listed by CellChatDB v2; Glutamate signalling; non-protein signaling; PMID 24155668, 31776169, 32594024
13. Grik3+Grik5: listed by CellChatDB v2; Glutamate signalling; non-protein signaling; PMID 24155668, 31776169, 32594024
14. Grin1+Grin2a: listed by CellChatDB v2; Glutamate signalling; non-protein signaling; PMID 24155668, 31776169, 32594024
15. Grin1+Grin2b: listed by CellChatDB v2; Glutamate signalling; non-protein signaling; PMID 24155668, 31776169, 32594024
16. Grin1+Grin2c: listed by CellChatDB v2; Glutamate signalling; non-protein signaling; PMID 24155668, 31776169, 32594024
17. Grin1+Grin2d: listed by CellChatDB v2; Glutamate signalling; non-protein signaling; PMID 24155668, 31776169, 32594024
18. Grm1 (Metabotropic glutamate receptor 1): listed by CellChatDB v2; Glutamate signalling; non-protein signaling; PMID 24155668, 14612154
19. Grm2 (Metabotropic glutamate receptor 2): listed by CellChatDB v2; Glutamate signalling; non-protein signaling; PMID 24155668, 14612154
20. Grm3 (Metabotropic glutamate receptor 3): listed by CellChatDB v2; Glutamate signalling; non-protein signaling; PMID 24155668, 14612154
21. Grm4 (Metabotropic glutamate receptor 4): listed by CellChatDB v2; Glutamate signalling; non-protein signaling; PMID 24155668, 14612154
22. Grm5 (Metabotropic glutamate receptor 5): listed by CellChatDB v2; Glutamate signalling; non-protein signaling; PMID 24155668, 14612154
23. Grm6 (Metabotropic glutamate receptor 6): listed by CellChatDB v2; Glutamate signalling; non-protein signaling; PMID 24155668, 14612154
24. Grm7 (Metabotropic glutamate receptor 7): listed by CellChatDB v2; Glutamate signalling; non-protein signaling; PMID 24155668, 14612154
25. Grm8 (Metabotropic glutamate receptor 8): listed by CellChatDB v2; Glutamate signalling; non-protein signaling; PMID 24155668, 14612154

Ligand: Slc17a7+Gls